Category: TRAFAC class translation factor GTPase superfamily, Classic translation factor GTPase
Organism: Homo sapiens
Source: UniProt family, family

Members (20):
- EEF1A1, EEF1A1P5, EEF1A2, EEF2, EEFSEC, EFL1, EFTUD2, EIF2S3, EIF2S3B, EIF5B, GFM1, GFM2, GSPT1, GSPT2, GTPBP1, GTPBP2, GUF1, HBS1L, MTIF2, TUFM